Receptor: CLDN2
Organism: Homo sapiens
Protein name: Claudin-2

Ligands in cell-cell communication lists:
- KRTAP4-12 (Keratin-associated protein 4-12): listed by Cellinker (via LIANA), LRdb, OmniPath ligrecextra, Ramilowski 2015, iTALK; literature supported; PMID 16189514, 16713569
- CLDN1 (Claudin-1): listed by CellCall (via LIANA), Cellinker (via LIANA), NicheNet v2
- OCLN (Occludin): listed by Cellinker (via LIANA), NicheNet v2
- CLDN2 (Claudin-2): listed by CellChatDB v2; CLDN signalling; cell-cell contact; PMID 31942240
- TJP1 (Tight junction protein 1): listed by Cellinker (via LIANA)
- TJP2 (Tight junction protein 2): listed by Cellinker (via LIANA)
- TJP3 (Tight junction protein ZO-3): listed by Cellinker (via LIANA)